1-O-hexadecyl-sn-glycero-3-phosphate (cpd40891) in ModelSEED biochemistry

formula C19H39O6P, charge -2; SMILES CCCCCCCCCCCCCCCCOC[C@@H](O)COP(=O)([O-])[O-]; InChIKey XLVRFPVHQPHXAA-LJQANCHMSA-L

Synonyms: (2R)-3-(hexadecyloxy)-2-hydroxypropyl phosphate; 1-O-hexadecyl-sn-glycerol 3-phosphate(2-)

ChEBI 77580

Formed in:
- NADPH + H+ + 1-O-hexadecylglycerone 3-phosphate <=> NADP + 1-O-hexadecyl-sn-glycero-3-phosphate (rxn51283)
- H2O + 1-O-hexadecyl-sn-glycero-3-phosphocholine => H+ + Choline + 1-O-hexadecyl-sn-glycero-3-phosphate (rxn51328)
- ATP + 1-O-hexadecyl-sn-glycerol <=> ADP + H+ + 1-O-hexadecyl-sn-glycero-3-phosphate (rxn51419)
- H2O + 1-O-hexadecyl-2-acetyl-sn-glycero-3-phosphate => Acetate + H+ + 1-O-hexadecyl-sn-glycero-3-phosphate (rxn51427)